RHEA:80911: 18-hydroxynorfluorocurarine reductase

Enzyme classification: EC 1.5.1.57, 18-hydroxynorfluorocurarine reductase
Equation: 17,18-epoxy-17-hydroxycur-19-ene + NADP(+) = 18-hydroxynorfluorocurarine + NADPH + H(+)
Left side:
- 17,18-epoxy-17-hydroxycur-19-ene [17,18-epoxy-17-hydroxycur-19-ene(1+)]: CHEBI:231746; formula C19H23N2O2, charge 1; SMILES OC1OCC=C2C[NH+]3CC[C@]45c6ccccc6N[C@H]4[C@H]1[C@H]2C[C@H]35
- NADP(+) [NADP(3−)]: CHEBI:58349; formula C21H25N7O17P3, charge -3; SMILES NC(=O)c1ccc[n+]([C@@H]2O[C@H](COP(=O)([O-])OP(=O)([O-])OC[C@H]3O[C@@H](n4cnc5c(N)ncnc54)[C@H](OP(=O)([O-])[O-])[C@@H]3O)[C@@H](O)[C@H]2O)c1
Right side:
- 18-hydroxynorfluorocurarine: CHEBI:231652; formula C19H21N2O2, charge 1; SMILES O=CC1=C2Nc3ccccc3[C@@]23CC[NH+]2C/C(=C/CO)[C@@H]1C[C@H]23
- NADPH [NADPH(4−)]: CHEBI:57783; formula C21H26N7O17P3, charge -4; SMILES NC(=O)C1=CN([C@@H]2O[C@H](COP(=O)([O-])OP(=O)([O-])OC[C@H]3O[C@@H](n4cnc5c(N)ncnc54)[C@H](OP(=O)([O-])[O-])[C@@H]3O)[C@@H](O)[C@H]2O)C=CC1
- H(+) [hydron]: CHEBI:15378; formula H, charge 1; SMILES [H+]
Reaction SMILES (left to right): [H][C@@]12NC3=CC=CC=C3[C@@]13CC[NH+]1CC4=CCOC(O)[C@]2([H])[C@@]4([H])C[C@]13[H].NC(=O)C1=CC=C[N+]([C@@H]2O[C@H](COP(=O)([O-])OP(=O)([O-])OC[C@H]3O[C@@H](N4C=NC5=C4N=CN=C5N)[C@H](OP(=O)([O-])[O-])[C@@H]3O)[C@@H](O)[C@H]2O)=C1>>[H][C@@]12C[C@@H]3[NH+](CC[C@@]34C3=CC=CC=C3N/C4=C/1C=O)C/C2=C/CO.NC(=O)C1=CN([C@@H]2O[C@H](COP(=O)([O-])OP(=O)([O-])OC[C@H]3O[C@@H](N4C=NC5=C4N=CN=C5N)[C@H](OP(=O)([O-])[O-])[C@@H]3O)[C@@H](O)[C@H]2O)C=CC1.[H+]
Status: approved, chemically balanced.
Cross-references: MetaCyc RXN-24557; KEGG R13333

Enzymes curated in Swiss-Prot (2 proteins, 2 organisms):
- Strychnos nux-vomica (Poison nut) (Strychnine tree): WS, 18-hydroxynorfluorocurarine reductase (P0DO83; physiological direction right-to-left; experimental; PMID:35794473)
- Strychnos sp: WS, 18-hydroxynorfluorocurarine reductase (P0DXF9; physiological direction right-to-left; experimental; PMID:35794473)

Literature: PMID:35794473
